Reaction: FMN-N5-oxide + (Z)-2-methylureidoacrylate = FMN-N(5)-peroxide + thymine + H(+)
Mass and charge balanced.
Compounds:
- FMN-N5-oxide (MNXM1096345; keggC:C22238), C17H21N4O10P, charge 0, SMILES CC1=CC2=C(C=C1C)[N+]([O-])=C1C(=O)NC(=O)N=C1N2C[C@H](O)[C@H](O)[C@H](O)COP(=O)(O)O
- (Z)-2-methylureidoacrylate (MNXM747354; chebi:143783), C5H7N2O3, charge -1, SMILES C/C(=C/NC(N)=O)C(=O)[O-]
- FMN-N(5)-peroxide (MNXM1129565; chebi:176498), C17H21N4O11P, charge -2, SMILES CC1=C(C)C=C2C(=C1)N(C[C@H](O)[C@H](O)[C@H](O)COP(=O)([O-])[O-])C1=C(C(=O)NC(=O)N1)N2OO
- thymine (MNXM1369302; chebi:17821), C5H6N2O2, charge 0, SMILES CC1=CNC(=O)NC1=O
- H(+) (MNXM1; mnx:PROTON), H, charge 1, SMILES [H+]

The same reaction in each source database:
- KEGG: Thymine + FMN-N5-peroxide <=> Methylureidoacrylate + FMN-N5-oxide

Names: pyrimidine monooxygenase
EC numbers: 1.14.99.46 (pyrimidine monooxygenase)
Source identifiers: KEGG R12547
MetaNetX MNXR192695
